Curated chemical-gene interactions, Comparative Toxicogenomics Database
Organism: Mus musculus

Interactions in context:
- the compound binds to and results in increased activity of NR1I2 protein (PMID 21115097)

Compound: prothiophos (MeSH C032072)
